Data on one enzyme class from the literature (BRENDA)
Reaction: methylenediurea + 2 H2O = N-(hydroxymethyl)urea + 2 NH3 + CO2

Substrates and products:
- Allantoate + H2O -> Glyoxylate + urea + ammonium (at 5% of the activity with methylenediurea); Brucella anthropi, Brucella anthropi UF4 [Jahns 1997]
- dimethylenetriurea + H2O -> ammonium + formaldehyde + urea + CO2 (product: ammonium:formaldehyde:urea at a molar ratio of 4:2:1); Brucella anthropi, Brucella anthropi UF4 [Jahns 1997]
- dimethylenetriurea + H2O -> urea + NH3 + formaldehyde + CO2; Brucella anthropi [Jahns 1998]
- methylenediurea + H2O -> ammonium + formaldehyde + urea + CO2 (product: ammonium:formaldehyde:urea at a molar ratio of 2:1:1); Brucella anthropi, Brucella anthropi UF4 [Jahns 1997]
- methylenediurea + H2O -> urea + NH3 + formaldehyde + CO2; Brucella anthropi [Jahns 1998]
- trimethylenetetraurea + H2O -> ammonium + formaldehyde + urea + CO2 (product: ammonium:formaldehyde:urea at a molar ratio of 6:3:1); Brucella anthropi, Brucella anthropi UF4 [Jahns 1997]
- Ureidoglycolate + H2O -> Glyoxylate + urea (at 130% of the activity with methylenediurea); Brucella anthropi, Brucella anthropi UF4 [Jahns 1997]

Inhibitors (-):
- Acetohydroxamate; Brucella anthropi [Jahns 1997]
- Borate; Brucella anthropi [Jahns 1997]
- CdSO4; Brucella anthropi [Jahns 1997]
- CuSO4; Brucella anthropi [Jahns 1997]
- HgCl2; Brucella anthropi [Jahns 1997]
- NiCl2; Brucella anthropi [Jahns 1997]

Specific activity:
- 0.0004 µmol/min/mg (with NH4Cl as nitrogen source); Brucella anthropi [Jahns 1998]
- 0.97 µmol/min/mg (with methylenurea as nitrogen source); Brucella anthropi [Jahns 1998]
- 64.29 µmol/min/mg; Brucella anthropi [Jahns 1997]

Localisation:
- periplasm; Brucella anthropi [Jahns 1998]

Subunits:
- tetramer (4 * 38000, SDS-PAGE); Brucella anthropi [Jahns 1997]

Molecular weight:
- 125000 Da (native PAGE); Brucella anthropi [Jahns 1997]
- 140000 Da (gel filtration); Brucella anthropi [Jahns 1997]
- 38000 Da (4 * 38000, SDS-PAGE); Brucella anthropi [Jahns 1997]

pH optimum:
- 8-8.5; Brucella anthropi [Jahns 1997]

pH range:
- 7-9.5 (pH 7: about 25% of maximal activity, pH 9.5: about 70% of maximal activity); Brucella anthropi [Jahns 1997]

Temperature optimum:
- 55 °C; Brucella anthropi [Jahns 1997]

Temperature range:
- 30-70 °C (30°C: about 45% of maximal activity, 70°C: about 30% of maximal activity); Brucella anthropi [Jahns 1997]

pH stability:
- 5-11 (60 min, stable); Brucella anthropi [Jahns 1997]

Thermal stability:
- 70 °C (30 min, stable up to); Brucella anthropi [Jahns 1997]
- 80 °C (30 min, complete loss of activity); Brucella anthropi [Jahns 1997]

Enzyme: EC 3.5.3.21: methylenediurea deaminase.
Class: Hydrolases > Acting on carbon-nitrogen bonds, other than peptide bonds > In linear amidines
Synonyms: Deiminase, methylenediurea, MDUase, Methylenediurea deiminase, Methylenediurease
BRENDA pathways: allantoin degradation
KEGG pathways: Purine metabolism
MetaCyc pathways: allantoin degradation to glyoxylate I; allantoin degradation to glyoxylate III
Protein:
- Brucella anthropi, Brucella anthropi UF4 [Jahns 1997, Jahns 1998]
Names used:
- MDUase; Brucella anthropi [Jahns 1998]
- Methylenediurease; Brucella anthropi [Jahns 1998]

References:
[Jahns 1997] Jahns, T.; Schepp, R.; Kaltwasser, H. Purification and characterization of an enzyme from a strain of Ochrobactrum anthropi that degrades condensation products of urea and formaldehyde (ureaform) (1997), Can. J. Microbiol., 43, 1111-1117.
[Jahns 1998] Jahns, T.; Schepp, R.; Siersdorfer, C.; Kaltwasser, H. Microbial urea-formaldehyde degradation involves a new enzyme, methylenediurease (1998), Acta Biol. Hung., 49, 449-454.